MNXR136718: 3-epi-6-deoxocathasterone,NADPH:oxygen oxidoreductase (C-23-hydroxylating)

Reaction: 6-deoxotyphasterol (MNXM732428) = 3-epi-6-deoxocathasterone (MNXM732999)
Not balanced or not checked.
EC numbers: 1.14.13.-; 1.14.13.112 (Transferred entry: 1.14.14.147)

The same reaction in each source database:
- ModelSEED rxn11688 (3-epi-6-deoxocathasterone,NADPH:oxygen oxidoreductase (C-23-hydroxylating); R07792): 3-epi-6-Deoxocathasterone = 6-Deoxotyphasterol
